Pathway: L-histidine biosynthesis
Organism: Cenarchaeum symbiosum (strain A)

Class: Amino-acid biosynthesis

Sub-pathway: L-histidine from 5-phospho-alpha-D-ribose 1-diphosphate
Step 3 of 9: Phosphoribosyl-AMP cyclohydrolase, gene hisI (CENSYa_2043), UniProt A0RZ79, EC 3.5.4.19
  1-(5-phospho-beta-D-ribosyl)-5'-AMP + H2O = 1-(5-phospho-beta-D-ribosyl)-5-[(5-phospho-beta-D-ribosylamino)methylideneamino]imidazole-4-carboxamide [RHEA:20049]
  Cofactors: Mg(2+), Zn(2+)
  Location: Cytoplasm
  Evidence for the pathway: by sequence model
Step 4 of 9: 1-(5-phosphoribosyl)-5-[(5-phosphoribosylamino)methylideneamino] imidazole-4-carboxamide isomerase, gene hisA (CENSYa_2041), UniProt A0RZ77, EC 5.3.1.16
  1-(5-phospho-beta-D-ribosyl)-5-[(5-phospho-beta-D-ribosylamino)methylideneamino]imidazole-4-carboxamide = 5-[(5-phospho-1-deoxy-D-ribulos-1-ylimino)methylamino]-1-(5-phospho-beta-D-ribosyl)imidazole-4-carboxamide [RHEA:15469]
  Location: Cytoplasm
  Evidence for the pathway: by sequence model
Step 6 of 9: Imidazoleglycerol-phosphate dehydratase, gene hisB (CENSYa_2039), UniProt A0RZ75, EC 4.2.1.19
  D-erythro-1-(imidazol-4-yl)glycerol 3-phosphate = 3-(imidazol-4-yl)-2-oxopropyl phosphate + H2O [RHEA:11040]
  Location: Cytoplasm
  Evidence for the pathway: by sequence model
